# ID3
Type: protein
Organism: Homo sapiens
Identifier: Q02535
Protein name: DNA-binding protein inhibitor ID-3

Curated causal relations that act on it:
PTK2B (Protein-tyrosine kinase 2-beta) up-regulates the quantity of ID3 by phosphorylation.
  Evidence (PMID 25090023; Homo sapiens): Taken together these findings demonstrated that Pyk2 mediates the expression of ID3 protein. Together these findings from the combined MS+MS/MS data confirm that Flag tagged ID3 is phosphorylated by active recombinant Pyk2 kinase; and support the phospho-Tyr band that was detected at the corresponding MW ~ 13 kDA for Flag-ID3 by immunoblot.

BMP2 (Bone morphogenetic protein 2) increases the expression of ID3 by transcriptional regulation (indirect).
  Evidence (PMID 40993391; Homo sapiens, pancreatic ductal carcinoma cell): BMP2 treatment led to a rapid induction of the BMP target genes Id1, Id2 and Id3

GDF5 (Growth/differentiation factor 5) increases the expression of ID3 by transcriptional regulation (indirect).
  Evidence (PMID 16716349; Homo sapiens, umbilical vein smooth muscle; Regulation): GDF5 induces ID1 and ID3 in HUVSMC by a smad-dependent, MAPK-independent pathway. GDF5 binds to specific receptors, thereby inducing phosphorylation and translocation of smad1 to the nucleus where it is involved in the regulation of transcription.

GDNF (Glial cell line-derived neurotrophic factor) increases the expression of ID3 by transcriptional regulation (indirect).
  Evidence (PMID 15212950; Rattus norvegicus, neural stem cell): We characterize the network of 43 genes induced by GDNF overproduction of neuronal progenitor cells (ST14A), which mainly regulate migration and differentiation of neuronal progenitor cells.Laminin, Mpl3, Alcam, Bin1, Id1, Id2, Id3, neuregulin1, the ephrinB2-receptor, neuritin, focal adhesion kinase (FAK), Tc10, Pdpk1, clusterin, GTP-cyclooxygenase1, and follistatin are genes up-regulated by GDNF overexpression.

CDK2 (Cyclin-dependent kinase 2) down-regulates ID3 by phosphorylation at Ser5 (sPVRGCYE).
  Evidence (PMID 9372912; Homo sapiens): We now show that an analogous cell-cycle-regulated phosphorylation of id3 alters the specificity of id3 for abrogating both e-box-dependent bhlh homo- or heterodimer complex formation in vitro and e-box-dependent reporter gene function in vivo._

NFIA (Nuclear factor 1 A-type) down-regulates the quantity of ID3 by transcriptional regulation.
  Evidence (PMID 31838646; Mus musculus): By integrating transcriptomic profiling (RNA-seq) of Nfia- and Nfix-deficient GNPs with epigenomic profiling (ChIP-seq against NFIA, NFIB and NFIX, and DNase I hypersensitivity assays), we reveal that these transcription factors share a large set of potential transcriptional targets, suggestive of complementary roles for these NFI family members in promoting neural development

NFIB (Nuclear factor 1 B-type) down-regulates the quantity of ID3 by transcriptional regulation.
  Evidence (PMID 31838646; Mus musculus): By integrating transcriptomic profiling (RNA-seq) of Nfia- and Nfix-deficient GNPs with epigenomic profiling (ChIP-seq against NFIA, NFIB and NFIX, and DNase I hypersensitivity assays), we reveal that these transcription factors share a large set of potential transcriptional targets, suggestive of complementary roles for these NFI family members in promoting neural development

NFIX (Nuclear factor 1 X-type) down-regulates the quantity of ID3 by transcriptional regulation.
  Evidence (PMID 31838646; Mus musculus): By integrating transcriptomic profiling (RNA-seq) of Nfia- and Nfix-deficient GNPs with epigenomic profiling (ChIP-seq against NFIA, NFIB and NFIX, and DNase I hypersensitivity assays), we reveal that these transcription factors share a large set of potential transcriptional targets, suggestive of complementary roles for these NFI family members in promoting neural development